# cgtR7 regulon

Organism: Corynebacterium glutamicum ATCC 13032
Source: CoryneRegNet 7

Activated targets (26):
- cg1324: experimental, PMID 28922502
- cg3077: experimental, PMID 28922502
Operon starting at cg3322
  - cg3322: experimental, PMID 28922502
  - cg3321: experimental, PMID 28922502
  - cg3320: experimental, PMID 28922502
Operon starting at cg0451
  - cg0451: experimental, PMID 28922502
  - cg0452: experimental, PMID 28922502
- cg0706: experimental, PMID 28922502
Operon starting at cg0707
  - cgtS7 (cg0707): experimental, PMID 28922502
  - cgtR7 (cg0709): experimental, PMID 28922502
  - cg0710: experimental, PMID 28922502
- cg0781: experimental, PMID 28922502
- cg3078: experimental, PMID 28922502
Operon starting at cg3100
  - hspR (cg3097): experimental, PMID 28922502
  - dnaK (cg3100): experimental, PMID 28922502
  - grpE (cg3099): experimental, PMID 28922502
  - dnaJ (cg3098): experimental, PMID 28922502
- cg3142: experimental, PMID 28922502
- cg3143: experimental, PMID 28922502
- cg3264: experimental, PMID 28922502
- cg1325: experimental, PMID 28922502
- cg2444: experimental, PMID 28922502
- cg2684: experimental, PMID 28922502
Operon starting at cg2812
  - cg2812: experimental, PMID 28922502
  - cg2811: experimental, PMID 28922502
- clpB (cg3079): experimental, PMID 28922502

Repressed targets (1):
- cg2402: experimental, PMID 28922502

Regulator gene: cg0709
